fluorotelomer sulfonic acids
Homo sapiens, Comparative Toxicogenomics Database, MeSH C000720117

Fluorotelomer sulfonic acids results in increased expression of mRNA:
- ABCA1, ACOT2, BDH2, CYP2B6, CYP7A1, EHHADH, FASN, GPAM, GSTA1, GSTM3, HMGCS1, MTTP, NFE2L2, NQO1, NR1I2, NR1I3, PCK2, PPARA, PPARG, SCD, SLC27A1, SLCO1B1, SOD1, SREBF1, SULT2A1 (PMID 35337807)
- APOE, SLC51B (PMID 38953992)

Fluorotelomer sulfonic acids results in decreased expression of mRNA:
- CD36, HNF4A, INSIG1, PPARA, PPARD (PMID 38953992)

Interactions in context:
- CD36 protein results in increased uptake of fluorotelomer sulfonic acids (PMID 35380827)

Effects on cell and tissue processes:
- fluorotelomer sulfonic acids results in decreased cellular metabolic process, in Retinal Pigment Epithelium, Cell Line, Transformed (PMID 35380827)
- fluorotelomer sulfonic acids results in decreased cellular metabolic process, in HEK293 Cells (PMID 38953992)
- fluorotelomer sulfonic acids results in increased positive regulation of lipid storage, in Liver, Hepatocytes (PMID 35337807)
